Organism: Homo sapiens
Source: CORUM
Purification: ion exchange chromatography
Reference: PMID 15711010

Subunits (7):
- LSM1 (LSM1 homolog, mRNA degradation associated): U6 snRNA-associated Sm-like protein LSm1; 1 copies
- LSM2 (LSM2 homolog, U6 small nuclear RNA and mRNA degradation associated): U6 snRNA-associated Sm-like protein LSm2; 1 copies
- LSM3 (LSM3 homolog, U6 small nuclear RNA and mRNA degradation associated): U6 snRNA-associated Sm-like protein LSm3; 1 copies
- LSM4 (LSM4 homolog, U6 small nuclear RNA and mRNA degradation associated): U6 snRNA-associated Sm-like protein LSm4; 1 copies
- LSM5 (LSM5 homolog, U6 small nuclear RNA and mRNA degradation associated): U6 snRNA-associated Sm-like protein LSm5; 1 copies
- LSM6 (LSM6 homolog, U6 small nuclear RNA and mRNA degradation associated): U6 snRNA-associated Sm-like protein LSm6; 1 copies
- LSM7 (LSM7 homolog, U6 small nuclear RNA and mRNA degradation associated): U6 snRNA-associated Sm-like protein LSm7; 1 copies

Complex: LSm1-7 complex
The cytoplasmic LSm1-7 complex is involved in mRNA decay. The complex has been shown to accumulate in processing bodies (PBs). The LSm2-8 complex which differs in only one subunit from the LSm1-7 complex is involved in RNA splicing. In contrast to the LSM1-7 complex, recombinant LSm2-8 binds to U6 snRNA in vitro.
Functions: RNA binding; cytoplasm; regulation of mRNA stability
